Organism: Homo sapiens
Category: Metabolite Pathway / Drug Action

Description:
Clemastine is an H1-antihistamine. H1-antihistamines interfere with the agonist action of histamine at the H1 receptor and are administered to attenuate inflammatory process in order to treat conditions such as allergic rhinitis, allergic conjunctivitis, and urticaria. H1-antihistamines act on H1 receptors in T-cells to inhibit the immune response, in blood vessels to constrict dilated blood vessels, and in smooth muscles of lungs and intestines to relax those muscles. H1-antihistamines interfere with the agonist action of histamine at the H1 receptor and are administered to attenuate inflammatory process in order to treat conditions such as allergic rhinitis, allergic conjunctivitis, and urticaria. Reducing the activity of the NF-κB immune response transcription factor through the phospholipase C and the phosphatidylinositol (PIP2) signalling pathways also decreases antigen presentation and the expression of pro-inflammatory cytokines, cell adhesion molecules, and chemotactic factors. Furthermore, lowering calcium ion concentration leads to increased mast cell stability which reduces further histamine release. First-generation antihistamines readily cross the blood-brain barrier and cause sedation and other adverse central nervous system (CNS) effects (e.g. nervousness and insomnia). Second-generation antihistamines are more selective for H1-receptors of the peripheral nervous system (PNS) and do not cross the blood-brain barrier. Consequently, these newer drugs elicit fewer adverse drug reactions.

Proteins:
Nuclear factor NF-kappa-B p105 subunit (NFKB1, P19838); Inositol 1,4,5-trisphosphate receptor type 1 (ITPR1, Q14643); Protein kinase C alpha type (PRKCA, P17252); Voltage-dependent P/Q-type calcium channel subunit alpha-1A (CACNA1A, O00555); Voltage-dependent L-type calcium channel subunit beta-1 (CACNB1, Q02641); Voltage-dependent calcium channel subunit alpha-2/delta-2 (CACNA2D2, Q9NY47); Histamine H1 receptor (HRH1, P35367); Phospholipase

Genes in the diagram:
PRKCB, GNAQ, PLCB1

Compounds and other labels in the diagram:
Antigen; Calcium; Dexchlorpheniramine; diacylglycerol; Histamine; Inhibition; Inositol 1,4,5-trisphosphate; Phosphatidylinositol 4,5-bisphosphate; Protein

References:
PMID 22035879, PMID 7913608, PMID 2174351, PMID 29126136, PMID 11118617, PMID 10760467, PMID 9628581, PMID 7945203, PMID 7852357, PMID 7500840, PMID 11176968, PMID 10049321, PMID 8898206, PMID 1385409, PMID 1309651, PMID 7916667, PMID 9880589, PMID 10766861

Pathway: Dexchlorpheniramine H1-Antihistamine Immune Response Action Pathway (SMP0175102)